Regulon: HrcA regulon
Organism: Streptococcus dysgalactiae subsp. equisimilis GGS_124
Source: RegPrecise 3
Regulator type: Transcription factor
Regulation mode: repressor
Size: 6 genes in 3 operons
Method: comparative genomics reconstruction; positions are relative to the first gene's start codon
Biological process: Heat shock response
Effector: Heat shock
Regulator family: HrcA
Regulator locus tag: SDEG_1830
Regulog: HrcA - Streptococcaceae

Regulated operons:
- hrcA-grpE-dnaK. Site: TTAGCAGTCAGATACATAGAGTGCTAA at -47 (score 7.1). Genes: hrcA (SDEG_1830): Heat shock response transcriptional regulator HrcA, HrcA family; grpE (SDEG_1829): Heat shock protein GrpE; dnaK (SDEG_1827): Chaperone protein DnaK.
- groS-groL. Site: TTAGCACTCGTACAACAAGAGTGCTAA at -61 (score 7.7). Genes: groS (SDEG_2041): Heat shock protein 60 family co-chaperone GroES; groL (SDEG_2040): Heat shock protein 60 family chaperone GroEL.
- clpL. Site: TTATCACTCTATCCCTGACAGTGCTAA at -141 (score 6.1). Genes: clpL (SDEG_1496): ATP-dependent Clp protease, ATP-binding subunit.
